# echinoderm microtubule-associated protein-like 4
KEGG ortholog K15420
Symbol: EML4

Pathways:
* Pathways in cancer (map05200)
* Non-small cell lung cancer (map05223)
* PD-L1 expression and PD-1 checkpoint pathway in cancer (map05235)

Functional classification:
* KEGG Orthology (KO) > Brite Hierarchies > Protein families: signaling and cellular processes > Cytoskeleton proteins
* Cytoskeleton proteins > Eukaryotic cytoskeleton proteins > Microtubules > Tubulin-binding proteins > EMAP

Genes in model organisms:
* Homo sapiens (human): EML4
* Mus musculus (house mouse): Eml4
* Rattus norvegicus (rat): Eml4
* Danio rerio (zebrafish): eml4

References:
* Pollmann M et al. Human EML4, a novel member of the EMAP family, is essential for microtubule formation. Exp Cell Res 312:3241-51 (2006) doi:10.1016/j.yexcr.2006.06.035
* Soda M et al. Identification of the transforming EML4-ALK fusion gene in non-small-cell lung cancer. Nature 448:561-6 (2007) doi:10.1038/nature05945
* Heidebrecht HJ et al. Cloning and localization of C2orf2(ropp120), a previously unknown WD repeat protein. Genomics 68:348-50 (2000) doi:10.1006/geno.2000.6301
